Relations of Homo sapiens SNORD105B in Comparative Toxicogenomics Database, through Pathway Commons

SNORD105B is affected by valproic acid [PMID 29154799]; versicolorin A [PMID 32106047].